TOA1 (SGD:S000005720)
Organism: Saccharomyces cerevisiae S288C
Type: Gene Ontology causal activity model

Annotated activities:
- TOA1 acts in RNA polymerase II preinitiation complex assembly [direct assay: PMID 10567590]
- TOA1 acts in transcription initiation at RNA polymerase II promoter [direct assay: PMID 7862117]
- TOA1 has transcription coregulator activity [direct assay: PMID 10567590]
Other statements:
- TOA1 (contributes to TBP-class protein binding) [direct assay: PMID 7604282]
- TOA1 (part of transcription factor TFIIA complex) [direct assay: PMID 7862117]